Organism: Bacillus amyloliquefaciens FZB42
Source: RegPrecise 3
Regulator type: RNA regulatory element
Size: 2 genes in 1 operons
Method: comparative genomics reconstruction; positions are relative to the first gene's start codon

Regulated operons:
Operon cysE-cysS
  Element: TACGATTGTTGACAG... at -307 (score 104.6)
  cysE (RBAM_001180): Serine acetyltransferase (EC 2.3.1.30)
  cysS (RBAM_001190): Cysteinyl-tRNA synthetase (EC 6.1.1.16)

Regulon: T-box(Cys) regulon
Biological process: Amino acid metabolism
Effector: Cys-tRNA
Regulator family: RF00230
Regulog: T-box(Cys) - Bacillales
